Automatic matches of the figure's words to Homo sapiens gene names (unchecked): IL33, AREG, CCL2

Caption: After muscle injury, mMSCs secrete IL-33 which binds to ST receptors on Tregs causing Treg aggregation at the damaged site. IFN-γ produced by effector T cells causes polarization of pro-inflammatory M1 macrophages to anti-inflammatory M2 macrophages and promotes the proliferation of satellite cells to facilitate tissue repair. Tregs also secrete Areg to influence the repair process by directly promoting the proliferation of satellite cells through the EGFR pathway. Areg inhibits Treg-regulated T cell differentiation to Th1 cells, thereby suppressing the local inflammatory response. Estrogen inhibits Th1 responses in damaged muscle by promoting Treg cell aggregation, thereby reducing inflammation in skeletal muscle. PD-1 downregulation affects Treg aggregation in skeletal muscle and impairs skeletal muscle regeneration, whereas CCL2 may potentially regulate Treg aggregation to affect the repair process. mMscs, muscle mesenchymal stem cells; CGRP, calcitonin gene related peptide; CCL2, chemokine ligand 2; IFN-γ, interferon-γ; Teff, effector T cell; NK cell, natural killer cell; Th1, T-helper 1 cell; EGFR, epidermal growth factor receptor; PD-1, programmed cell death ligand 1.
Paper: Regulatory T cells in skeletal muscle repair and regeneration: recent insights. Jianhui Wu, et al. Cell Death Dis. 2022 Aug;13(8):680. PMC9356005, F3
Pathway figure: Underlying mechanism of Treg in skeletal muscle repair and regeneration
